tRNA-Containing-N2-DiMeGua-26-DiMeGua27 (cpd28555) in ModelSEED biochemistry

formula C24H30N10O18P3R2, charge -3; SMILES *OP(=O)([O-])OC[C@H]1O[C@@H](n2cnc3c(=O)[nH]c(N(C)C)nc32)[C@H](O)[C@@H]1OP(=O)([O-])OC[C@H]1O[C@@H](n2cnc3c(=O)[nH]c(N(C)C)nc32)[C@H](O)[C@@H]1OP(=O)([O-])O*

Synonyms: an N2-dimethylguanine26/N2-dimethylguanine27

MetaCyc tRNA-Containing-N2-DiMeGua-26-DiMeGua27

Formed in:
- S-Adenosyl-L-methionine + tRNA-Containing-N2-Dimetgua-26-MeGua27 <=> S-Adenosyl-homocysteine + H+ + tRNA-Containing-N2-DiMeGua-26-DiMeGua27 (rxn22839, EC 2.1.1.215)
- 4 S-Adenosyl-L-methionine + Guanine26-Guanine27-in-tRNAs <=> 4 S-Adenosyl-homocysteine + 4 H+ + tRNA-Containing-N2-DiMeGua-26-DiMeGua27 (rxn22840, EC 2.1.1.215)